5-phospho-alpha-D-ribose 1-diphosphate biosynthesis in Haemophilus influenzae (strain ATCC 51907 / DSM 11121 / KW20 / Rd)

Class: Metabolic intermediate biosynthesis

Sub-pathway: 5-phospho-alpha-D-ribose 1-diphosphate from D-ribose 5-phosphate (route I)
Step 1 of 1: Ribose-phosphate pyrophosphokinase, gene prs (HI_1609), UniProt P44328, EC 2.7.6.1
  D-ribose 5-phosphate + ATP = 5-phospho-alpha-D-ribose 1-diphosphate + AMP + H(+) [RHEA:15609]
  Cofactors: Mg(2+)
  Location: Cytoplasm
  Function: Involved in the biosynthesis of the central metabolite phospho-alpha-D-ribosyl-1-pyrophosphate (PRPP) via the transfer of pyrophosphoryl group from ATP to 1-hydroxyl of ribose-5-phosphate (Rib-5-P).
  Evidence for the pathway: by sequence model
